Organism: Homo sapiens

Regulation collected from pathway and interaction resources:
- FOXP3 (Forkhead box protein P3) regulates transcription of [this gene product] [HTRIdb; PMID 20554955]
- Binding partners, no direction known: CBR3 [HPRD, SPIKE; PMID 16169070]; GNPAT [HPRD, SPIKE; PMID 16169070]; IDH3B [HPRD, SPIKE; PMID 16169070, 16713569]; PTPRS [HPRD, SPIKE; PMID 16169070]; TBPL1 [HPRD, SPIKE; PMID 16169070]; WDCP [HPRD, SPIKE; PMID 16169070, 17145710]

Intercellular roles and location: intracellular, plasma membrane

Target: RAB35
Identifier: Q15286
Protein name: Ras-related protein Rab-35